# CDK5 (cyclin dependent kinase 5)

Organism: Homo sapiens
Source: CollecTRI2
Regulator class: candidate transcription cofactor
Content: signed links from curated resources and from text mining of abstracts (ExTRI2); counts in brackets are statements of an increase or a decrease

Activated targets (110):
- NOS2 (nitric oxide synthase 2): ExTRI2; PMID 31354714
- LRRK2 (leucine rich repeat kinase 2): ExTRI2; PMID 28502042, 26930193
- CD14 (CD14 molecule): ExTRI2 (2 up, 0 down); PMID 10366442, 11389014
- LCN2 (lipocalin 2): ExTRI2 (4 up, 0 down); PMID 22537847, 28445771, 31187143, 31754658
- GRIN2A (glutamate ionotropic receptor NMDA type subunit 2A): ExTRI2 (6 up, 0 down); PMID 24659417, 22870316, 21554958
- NGEF (neuronal guanine nucleotide exchange factor): ExTRI2; PMID 28502042, 19270534, 17143272
- CDC25C (cell division cycle 25C): ExTRI2; PMID 22899714
- STAT3 (signal transducer and activator of transcription 3): ExTRI2 (3 up, 0 down); PMID 17145757, 23941877, 34207842
- STAR (steroidogenic acute regulatory protein): ExTRI2; PMID 18755796
- PARP1 (poly(ADP-ribose) polymerase 1): ExTRI2; PMID 28283887, 21922195
- PLP1 (proteolipid protein 1): ExTRI2; PMID 23583582
- IL1B (interleukin 1 beta): ExTRI2 (2 up, 0 down); PMID 31787240, 35795154
- CDKN1B (cyclin dependent kinase inhibitor 1B): ExTRI2; PMID 26966064, 25183872
- PRKACA (protein kinase cAMP-activated catalytic subunit alpha): ExTRI2; PMID 28153522
- TNF (tumor necrosis factor): ExTRI2; PMID 25819553, 35795154
- SLC17A6 (solute carrier family 17 member 6): ExTRI2; PMID 32190166
- USP1 (ubiquitin specific peptidase 1): ExTRI2; PMID 23589330
- KPTN (kaptin, actin binding protein): ExTRI2; PMID 16341208
- PPP1R1B (protein phosphatase 1 regulatory inhibitor subunit 1B): ExTRI2 (3 up, 2 down); PMID 15542734, 17209049, 18808062, 11443123, 17868322, 24555476, 22820052, 15464122 and 5 more
- CTNNB1 (catenin beta 1): ExTRI2 (2 up, 1 down); PMID 17009320, 27609227, 26509276, 11168528
- BGLAP (bone gamma-carboxyglutamate protein): ExTRI2; PMID 35203613
- HIF1A (hypoxia inducible factor 1 subunit alpha): ExTRI2 (2 up, 0 down); PMID 31884068, 27027353
- ASPH (aspartate beta-hydroxylase): ExTRI2 (3 up, 0 down); PMID 17156427
- EZR (ezrin): ExTRI2; PMID 12769842
- AKT1 (AKT serine/threonine kinase 1): ExTRI2 (7 up, 1 down); PMID 26146988, 28351297, 12824184, 25851605, 23401660, 18487454, 25864429
- CDK16 (cyclin dependent kinase 16): ExTRI2 (2 up, 0 down); PMID 12084709
- PES1 (pescadillo ribosomal biogenesis factor 1): ExTRI2; PMID 31718704
- IL6 (interleukin 6): ExTRI2; PMID 35795154
- VEGFA (vascular endothelial growth factor A): ExTRI2 (4 up, 0 down); PMID 24550687, 34869016, 27027353
- ROCK2 (Rho associated coiled-coil containing protein kinase 2): ExTRI2; PMID 35496276
- RAP1A (RAP1A, member of RAS oncogene family): ExTRI2 (2 up, 0 down); PMID 25533468, 30049443
- BACE1 (beta-secretase 1): ExTRI2 (8 up, 3 down); PMID 31403945, 18341989, 23968646, 31379559, 22223639, 26317805
- HDAC1 (histone deacetylase 1): ExTRI2; PMID 19081376, 24668294
- CASP1 (caspase 1): ExTRI2; PMID 31787240
- JUN (Jun proto-oncogene, AP-1 transcription factor subunit): ExTRI2 (4 up, 0 down); PMID 19776350, 20345761
- UTRN (utrophin): ExTRI2; PMID 26143143
- TH (tyrosine hydroxylase): ExTRI2 (4 up, 0 down); PMID 15471880, 15447670, 18618229, 24790206, 28637871
- MYOG (myogenin): ExTRI2; PMID 9191048
- CCDC88A (coiled-coil and HOOK domain protein 88A): ExTRI2; PMID 26286990
- ALDH3A1 (aldehyde dehydrogenase 3 family member A1): ExTRI2; PMID 15280426
- AR (androgen receptor): ExTRI2 (2 up, 0 down); PMID 21799006, 23941877, 25851605, 31395805
- SP7 (Sp7 transcription factor): ExTRI2; PMID 35203613
- EME1 (essential meiotic structure-specific endonuclease 1): ExTRI2; PMID 20516069
- ALPL (alkaline phosphatase, biomineralization associated): ExTRI2; PMID 35203613
- TRIO (trio Rho guanine nucleotide exchange factor): ExTRI2; PMID 15331630
- BCL2 (BCL2 apoptosis regulator): ExTRI2 (8 up, 2 down); PMID 16273078, 18463240, 24055498, 20404535, 27609227, 18512759, 19729834, 31698798
- FLT1 (fms related receptor tyrosine kinase 1): ExTRI2; PMID 27027353
- PRKAA2 (protein kinase AMP-activated catalytic subunit alpha 2): ExTRI2; PMID 31786229
- NFASC (neurofascin): ExTRI2; PMID 15160391
- SYP (synaptophysin): ExTRI2 (2 up, 0 down); PMID 23056393
- BRCC3 (BRCA1/BRCA2-containing complex subunit 3): ExTRI2 (2 up, 0 down); PMID 31787240, 35503584
- RASGRF1 (Ras protein specific guanine nucleotide releasing factor 1): ExTRI2 (2 up, 2 down); PMID 16921254, 26286990
- AGAP2 (ArfGAP with GTPase domain, ankyrin repeat and PH domain 2): ExTRI2; PMID 18487454
- WT1 (WT1 transcription factor): ExTRI2; PMID 27479491
- CCND1 (cyclin D1): ExTRI2; PMID 18485920
- MAPK14 (mitogen-activated protein kinase 14): ExTRI2 (2 up, 0 down); PMID 25819553, 20345761
- SYNGAP1 (synaptic Ras GTPase activating protein 1): ExTRI2; PMID 25533468
- XDH (xanthine dehydrogenase): ExTRI2 (2 up, 0 down); PMID 25831123
- PTK2 (protein tyrosine kinase 2): ExTRI2; PMID 33671094
- OTX2 (orthodenticle homeobox 2): ExTRI2; PMID 29031852
- GSK3B (glycogen synthase kinase 3 beta): ExTRI2 (3 up, 2 down); PMID 16902054, 14627648, 16803897, 25331900, 26045498, 29082320, 29141245
- TP53 (tumor protein p53): ExTRI2 (5 up, 2 down); PMID 18490454, 19075597, 12064478, 17003520, 17591690, 19151707, 26146988, 17160145 and 2 more
- APP (amyloid beta precursor protein): ExTRI2 (8 up, 1 down); PMID 14673207, 31403945, 12860412, 18322105, 14651959, 26227906, 27518086, 17035538 and 3 more
- MARK4 (microtubule affinity regulating kinase 4): ExTRI2 (2 up, 0 down); PMID 31174206
- CCNE1 (cyclin E1): ExTRI2; PMID 37899376
- CDC42 (cell division cycle 42): ExTRI2; PMID 17341134
- NFAT5 (nuclear factor of activated T cells 5): ExTRI2; PMID 21209322
- ITGB1 (integrin subunit beta 1): ExTRI2 (2 up, 0 down); PMID 31069610, 29511352, 24793790
- LPL (lipoprotein lipase): ExTRI2 (2 up, 0 down); PMID 23816988
- CDK5R1 (cyclin dependent kinase 5 regulatory subunit 1): ExTRI2 (12 up, 2 down); PMID 22467861, 26966064, 19529798, 16879821, 18471005, 11296485, 25465240, 15067201 and 9 more
- VIM (vimentin): ExTRI2 (2 up, 0 down); PMID 21465480, 27145370
- EGFR (epidermal growth factor receptor): ExTRI2; PMID 11276227
- BAX (BCL2 associated X, apoptosis regulator): ExTRI2 (3 up, 0 down); PMID 20673369, 19151707, 12064478, 24055498
- MAP2 (microtubule associated protein 2): ExTRI2 (2 up, 1 down); PMID 26944284, 17507397, 35701839, 16039524, 35675846
- ITGB5 (integrin subunit beta 5): ExTRI2; PMID 31069610
- DCTN6 (dynactin subunit 6): ExTRI2 (2 up, 0 down); PMID 28502042, 24851929
- DNM1L (dynamin 1L): ExTRI2; PMID 26002103, 32666227
- CLIC4 (CLIC family member 4): ExTRI2 (2 up, 0 down); PMID 30237421
- MAPK3 (mitogen-activated protein kinase 3): ExTRI2; PMID 15128856
- SOX2 (SRY-box transcription factor 2): ExTRI2; PMID 33924599
- EFNA1 (ephrin A1): ExTRI2; PMID 27027353
- RAPGEF2 (Rap guanine nucleotide exchange factor 2): ExTRI2; PMID 25189171
- CD274 (CD274 molecule): ExTRI2 (10 up, 4 down); PMID 27463676, 30187339, 34130052, 30264169, 37818084, 30266108, 34795058, 32082979 and 1 more
- CCNB1 (cyclin B1): ExTRI2 (2 up, 0 down); PMID 18408012, 36110999, 18818692
- RUNX2 (RUNX family transcription factor 2): ExTRI2; PMID 35203613
- PLD2 (phospholipase D2): ExTRI2; PMID 18625302
- NLRP3 (NLR family pyrin domain containing 3): ExTRI2; PMID 31787240
- OGT (O-linked N-acetylglucosamine (GlcNAc) transferase): ExTRI2; PMID 34487576
- MAPT (microtubule associated protein tau): ExTRI2 (6 up, 1 down); PMID 11248670, 26944284, 20506302, 25760044, 11296485, 23142263, 29705343, 26227906 and 20 more
- ZDHHC7 (zDHHC palmitoyltransferase 7): ExTRI2; PMID 38051779
- CLOCK (clock circadian regulator): ExTRI2; PMID 24235147, 35323171
- PYCARD (PYD and CARD domain containing): ExTRI2; PMID 31787240
- GRAP2 (GRB2 related adaptor protein 2): ExTRI2; PMID 29031852
- CASP3 (caspase 3): ExTRI2 (4 up, 0 down); PMID 24055498, 26567107, 31689375
- CAMK2A (calcium/calmodulin dependent protein kinase II alpha): ExTRI2; PMID 23850563
- SH3GLB1 (SH3 domain containing GRB2 like, endophilin B1): ExTRI2 (2 up, 0 down); PMID 21499257, 28105557
- MBP (myelin basic protein): ExTRI2; PMID 30079618, 23583582
- TRPA1 (transient receptor potential cation channel subfamily A member 1): ExTRI2; PMID 29352128, 29308980, 27345869
- PIK3R1 (phosphoinositide-3-kinase regulatory subunit 1): ExTRI2; PMID 12824184
- BCL2L1 (BCL2 like 1): ExTRI2; PMID 20404535, 19729834
- MYOD1 (myogenic differentiation 1): ExTRI2; PMID 18485920
- FOS (Fos proto-oncogene, AP-1 transcription factor subunit): ExTRI2; PMID 23941877, 15096606
- CRMP1 (collapsin response mediator protein 1): ExTRI2; PMID 28502042, 35795154, 29345339, 17121546, 22279220
- PSEN1 (presenilin 1): ExTRI2; PMID 14673207, 23968646, 12056836, 11168528
- PLA2G4A (phospholipase A2 group IVA): ExTRI2; PMID 36351818
- ATM (ATM serine/threonine kinase): ExTRI2 (2 up, 0 down); PMID 28444183, 21424556
- BBC3 (BCL2 binding component 3): ExTRI2; PMID 19151707
- JUNB (JunB proto-oncogene, AP-1 transcription factor subunit): ExTRI2; PMID 23941877, 15096606
- KRT10 (keratin 10): ExTRI2; PMID 29062096
- CD3D (CD3 delta subunit of T-cell receptor complex): ExTRI2; PMID 29705343

Repressed targets (99):
- ESRP1 (epithelial splicing regulatory protein 1): ExTRI2; PMID 33240752
- SRC (SRC proto-oncogene, non-receptor tyrosine kinase): ExTRI2 (0 up, 5 down); PMID 19822667, 10544291, 21442427, 20190570
- DPYSL2 (dihydropyrimidinase like 2): ExTRI2 (2 up, 1 down); PMID 30537069, 26555036, 32156571, 26944284, 19519308, 33548343, 25760044, 27053712 and 16 more
- TP53BP1 (tumor protein p53 binding protein 1): ExTRI2; PMID 21878640
- PECAM1 (platelet and endothelial cell adhesion molecule 1): ExTRI2; PMID 27744570
- CDK2 (cyclin dependent kinase 2): ExTRI2 (1 up, 1 down); PMID 27909065, 10563611
- CXCL3 (C-X-C motif chemokine ligand 3): ExTRI2; PMID 37280283
- TRPV1 (transient receptor potential cation channel subfamily V member 1): ExTRI2 (2 up, 2 down); PMID 26902776, 35726573, 23668392, 21253436, 31186372, 23077056, 26376215
- PLAT (plasminogen activator, tissue type): ExTRI2; PMID 24495352
- BAG3 (BAG cochaperone 3): ExTRI2 (0 up, 2 down); PMID 31955914
- DUSP1 (dual specificity phosphatase 1): ExTRI2; PMID 31354714
- SIPA1L1 (signal induced proliferation associated 1 like 1): ExTRI2; PMID 36150742
- EPHB1 (EPH receptor B1): ExTRI2; PMID 26104286
- MEF2A (myocyte enhancer factor 2A): ExTRI2 (0 up, 5 down); PMID 12691662, 16356933, 15888658, 25760044
- FOXP3 (forkhead box P3): ExTRI2 (0 up, 2 down); PMID 26198700
- CDH1 (cadherin 1): ExTRI2 (0 up, 5 down); PMID 38013469, 18818692, 23589330, 27145370, 26658992, 23401660, 18325333
- GRIN1 (glutamate ionotropic receptor NMDA type subunit 1): ExTRI2; PMID 26093036, 24658276, 17529984, 19529798, 32550230
- GRIN2B (glutamate ionotropic receptor NMDA type subunit 2B): ExTRI2 (0 up, 3 down); PMID 24607229, 26093036, 19118186, 19529798, 25152202
- MAP2K1 (mitogen-activated protein kinase kinase 1): ExTRI2 (1 up, 4 down); PMID 11684694, 17498664, 22537847, 20543580
- BAK1 (BCL2 antagonist/killer 1): ExTRI2; PMID 27346674
- WASF1 (WASP family member 1): ExTRI2 (0 up, 2 down); PMID 28502042, 19270534, 28115704, 16862120, 20403076
- FAS (Fas cell surface death receptor): ExTRI2; PMID 16651438
- ID1 (inhibitor of DNA binding 1): ExTRI2; PMID 31884068
- MAPK10 (mitogen-activated protein kinase 10): ExTRI2; PMID 11823425
- MEF2C (myocyte enhancer factor 2C): ExTRI2 (1 up, 1 down); PMID 24098701, 16407541, 15888658
- ARC (activity regulated cytoskeleton associated protein): ExTRI2 (1 up, 2 down); PMID 30143782
- CDK1 (cyclin dependent kinase 1): ExTRI2; PMID 10563611
- NGF (nerve growth factor): ExTRI2; PMID 35874807
- CREB1 (cAMP responsive element binding protein 1): ExTRI2 (1 up, 3 down); PMID 31069610, 30143782, 17498664, 26104286, 32903807
- DLGAP2 (DLG associated protein 2): ExTRI2; PMID 16319306
- SOX6 (SRY-box transcription factor 6): ExTRI2; PMID 24662752
- IDE (insulin degrading enzyme): ExTRI2 (0 up, 3 down); PMID 31403945, 31379559, 32550230
- HTT (huntingtin): ExTRI2; PMID 18753376, 17611284
- MFN2 (mitofusin 2): ExTRI2 (0 up, 2 down); PMID 25359615
- SLC6A3 (solute carrier family 6 member 3): ExTRI2 (1 up, 1 down); PMID 34537209, 19628755
- PMAIP1 (phorbol-12-myristate-13-acetate-induced protein 1): ExTRI2 (0 up, 4 down); PMID 25829494
- ALDH1A1 (aldehyde dehydrogenase 1 family member A1): ExTRI2 (3 up, 2 down); PMID 29948941
- PPARG (peroxisome proliferator activated receptor gamma): ExTRI2 (3 up, 4 down); PMID 28283887, 21558015, 25316675, 34693664, 30032509, 31319193, 31403945, 31379559 and 1 more
- NTRK2 (neurotrophic receptor tyrosine kinase 2): ExTRI2 (1 up, 1 down); PMID 28502042, 17341134, 31352739, 26104286, 35112804
- RALB (RAS like proto-oncogene B): ExTRI2; PMID 20484029
- PAK1 (p21 (RAC1) activated kinase 1): ExTRI2; PMID 28502042, 18991853, 17632506, 12176334, 11604394, 12950086, 10588725
- MAPK1 (mitogen-activated protein kinase 1): ExTRI2 (0 up, 4 down); PMID 27346674, 15289351, 25971971, 28342965
- FN1 (fibronectin 1): ExTRI2 (1 up, 2 down); PMID 15096606, 30040488
- ADIPOQ (adiponectin, C1Q and collagen domain containing): ExTRI2; PMID 32054125
- NOS1 (nitric oxide synthase 1): ExTRI2; PMID 22874667, 27296112
- FBXO22 (F-box protein 22): ExTRI2 (0 up, 2 down); PMID 34795058
- DLC1 (DLC1 Rho GTPase activating protein): ExTRI2; PMID 25452387
- RAC1 (Rac family small GTPase 1): ExTRI2 (1 up, 10 down); PMID 30143782, 15024070, 25371063, 20826806, 24877974, 16510591, 26160434
- DROSHA (drosha ribonuclease III): ExTRI2 (0 up, 3 down); PMID 38200156
- CAMK2G (calcium/calmodulin dependent protein kinase II gamma): ExTRI2; PMID 16802322
- HRAS (HRas proto-oncogene, GTPase): ExTRI2 (1 up, 1 down); PMID 25533468, 30049443
- GFAP (glial fibrillary acidic protein): ExTRI2 (0 up, 3 down); PMID 27787894, 24481447
- NDE1 (nudE neurodevelopment protein 1): ExTRI2; PMID 26206584
- SIN3A (SIN3 transcription regulator family member A): ExTRI2; PMID 25785643
- AGTRAP (angiotensin II receptor associated protein): ExTRI2; PMID 33989920
- SYT17 (synaptotagmin 17): ExTRI2; PMID 37223477
- DCX (doublecortin): ExTRI2 (0 up, 2 down); PMID 15099191, 25183872, 26944284, 25760044, 27609227, 32273484
- C9orf72 (C9orf72-SMCR8 complex subunit): ExTRI2; PMID 37353944
- SQSTM1 (sequestosome 1): ExTRI2; PMID 33617931
- CDH2 (cadherin 2): ExTRI2 (0 up, 3 down); PMID 23401660
- NR3C1 (nuclear receptor subfamily 3 group C member 1): ExTRI2; PMID 31354714, 17440046, 17578758, 20357208
- BCL2L11 (BCL2 like 11): ExTRI2; PMID 28222068
- CAMP (cathelicidin antimicrobial peptide): ExTRI2; PMID 26192746
- SIRT1 (sirtuin 1): ExTRI2 (1 up, 2 down); PMID 29571747, 31950315, 35874807
- MIR23A (microRNA 23a): ExTRI2 (2 up, 1 down); PMID 25829494
- SYNPO (synaptopodin): ExTRI2; PMID 32660255
- IRF2BP2 (interferon regulatory factor 2 binding protein 2): ExTRI2; PMID 27463676
- MAF (MAF bZIP transcription factor): ExTRI2 (0 up, 3 down); PMID 34502552
- NOTCH1 (notch receptor 1): ExTRI2 (1 up, 1 down); PMID 33960694, 35581583
- SYNJ1 (synaptojanin 1): ExTRI2; PMID 14704270
- NPHS1 (NPHS1 adhesion molecule, nephrin): ExTRI2; PMID 32660255
- CTNND1 (catenin delta 1): ExTRI2; PMID 27273428
- MEF2D (myocyte enhancer factor 2D): ExTRI2 (0 up, 4 down); PMID 19812325, 21057871, 25417143
- IL10 (interleukin 10): ExTRI2 (0 up, 5 down); PMID 34502552, 26602020
- SIRT2 (sirtuin 2): ExTRI2; PMID 32247664
- CACNA1D (calcium voltage-gated channel subunit alpha1 D): ExTRI2; PMID 31983427
- PDX1 (pancreatic and duodenal homeobox 1): ExTRI2; PMID 30688049
- RALA (RAS like proto-oncogene A): ExTRI2; PMID 20484029
- SYN1 (synapsin I): ExTRI2 (1 up, 1 down); PMID 28502042, 30642955, 35723394, 24849359, 35701839, 35766170, 11443123
- INS (insulin): ExTRI2 (6 up, 3 down); PMID 16887799, 22028710, 14976144, 19514266, 11443123, 35673487, 31910742, 15123626 and 1 more
- CDK5R2 (cyclin dependent kinase 5 regulatory subunit 2): ExTRI2; PMID 22467861, 19437621
- MAP3K6 (mitogen-activated protein kinase kinase kinase 6): ExTRI2; PMID 29132690
- RB1 (RB transcriptional corepressor 1): ExTRI2; PMID 24135281, 26998748, 17160145, 26340530
- BDNF (brain derived neurotrophic factor): ExTRI2 (3 up, 6 down); PMID 20357208, 27486045, 27506619, 26558783, 26104286, 25611431, 30209341, 27609227 and 2 more
- HTR1A (5-hydroxytryptamine receptor 1A): ExTRI2; PMID 30712943
- CALD1 (caldesmon 1): ExTRI2 (0 up, 2 down); PMID 21791703, 26310376
- CYP3A4 (cytochrome P450 family 3 subfamily A member 4): ExTRI2 (0 up, 2 down); PMID 20553580
- IL2 (interleukin 2): ExTRI2; PMID 25785643
- PRRX2 (paired related homeobox 2): ExTRI2; PMID 25359615
- FBXW7 (F-box and WD repeat domain containing 7): ExTRI2 (0 up, 3 down); PMID 31371703, 32707070
- RHOA (ras homolog family member A): ExTRI2; PMID 24872548
- MCL1 (MCL1 apoptosis regulator, BCL2 family member): ExTRI2; PMID 28751497, 31163256
- CDKN1A (cyclin dependent kinase inhibitor 1A): ExTRI2 (1 up, 1 down); PMID 20673369, 12064478, 27909065, 28298385
- PIP5K1C (phosphatidylinositol-4-phosphate 5-kinase type 1 gamma): ExTRI2; PMID 34541033
- DLG4 (discs large MAGUK scaffold protein 4): ExTRI2 (1 up, 2 down); PMID 28502042, 36473591, 21978141, 35701839, 14749431, 21849563
- ARHGAP35 (Rho GTPase activating protein 35): ExTRI2 (0 up, 2 down); PMID 19822667
- LMTK2 (lemur tail kinase 2): ExTRI2; PMID 12832520, 22220831
- ATN1 (atrophin 1): ExTRI2; PMID 18753376
- MECP2 (methyl-CpG binding protein 2): ExTRI2; PMID 26558783

Targets with no sign in the literature, given a positive sign by the database's default rules (104):
- FOXC2 (forkhead box C2): ExTRI2; PMID 26027726, 33423166
- CAMKV (CaM kinase like vesicle associated): ExTRI2; PMID 28502042
- PEBP1 (phosphatidylethanolamine binding protein 1): ExTRI2; PMID 25104559
- MITF (melanocyte inducing transcription factor): ExTRI2; PMID 29062096
- SLC12A5 (solute carrier family 12 member 5): ExTRI2; PMID 22178325
- PPP1R14A (protein phosphatase 1 regulatory inhibitor subunit 14A): ExTRI2; PMID 18491313
- NLGN3 (neuroligin 3): ExTRI2; PMID 37699715
- NUMB (NUMB endocytic adaptor protein): ExTRI2; PMID 25403733
- PRDX2 (peroxiredoxin 2): ExTRI2; PMID 19812325, 17680003
- GPHN (gephyrin): ExTRI2; PMID 25093719
- MELK (maternal embryonic leucine zipper kinase): ExTRI2; PMID 28323497
- STX1A (syntaxin 1A): ExTRI2; PMID 31352739
- MAPK8 (mitogen-activated protein kinase 8): ExTRI2; PMID 18715269
- DLGAP1 (DLG associated protein 1): ExTRI2; PMID 28502042, 21829588
- GRM8 (glutamate metabotropic receptor 8): ExTRI2; PMID 28179473
- AXIN1 (axin 1): ExTRI2; PMID 26944284, 21940452
- FYN (FYN proto-oncogene, Src family tyrosine kinase): ExTRI2; PMID 25590789
- TRIM59 (tripartite motif containing 59): ExTRI2; PMID 31488827
- CORO1A (coronin 1A): ExTRI2; PMID 20937706
- PCNA (proliferating cell nuclear antigen): ExTRI2; PMID 36110999
- PPP1CC (protein phosphatase 1 catalytic subunit gamma): ExTRI2; PMID 17202132
- ERBB2 (erb-b2 receptor tyrosine kinase 2): ExTRI2; PMID 12824184
- SNAP25 (synaptosome associated protein 25): ExTRI2; PMID 31352739
- NOS3 (nitric oxide synthase 3): ExTRI2; PMID 20213743
- COPS5 (COP9 signalosome subunit 5): ExTRI2; PMID 25590789
- HTR6 (5-hydroxytryptamine receptor 6): ExTRI2; PMID 28502042
- DBN1 (drebrin 1): ExTRI2; PMID 28502042, 26944284, 23979715, 30467237
- HDAC5 (histone deacetylase 5): ExTRI2; PMID 30642955
- GPR34 (G protein-coupled receptor 34): ExTRI2; PMID 25078650
- APEX1 (apurinic/apyrimidinic endodeoxyribonuclease 1): ExTRI2; PMID 21727086
- AATF (apoptosis antagonizing transcription factor): ExTRI2; PMID 18388733
- MAPK8IP1 (mitogen-activated protein kinase 8 interacting protein 1): ExTRI2; PMID 35581583
- RAB11A (RAB11A, member RAS oncogene family): ExTRI2; PMID 22573681
- WDFY1 (WD repeat and FYVE domain containing 1): ExTRI2; PMID 33127972
- USF2 (upstream transcription factor 2, c-fos interacting): ExTRI2; PMID 31013770
- ADD1 (adducin 1): ExTRI2; PMID 31548578
- ERBB3 (erb-b2 receptor tyrosine kinase 3): ExTRI2; PMID 12824184
- SPAG5 (sperm associated antigen 5): ExTRI2; PMID 11124971
- PDE4A (phosphodiesterase 4A): ExTRI2; PMID 35766170
- NDEL1 (nudE neurodevelopment protein 1 like 1): ExTRI2; PMID 11163260, 17850624
- TYRP1 (tyrosinase related protein 1): ExTRI2; PMID 37946423
- SUDS3 (SIN3A corepressor complex component SDS3): ExTRI2; PMID 15489224
- AMPH (amphiphysin): ExTRI2; PMID 17419807
- CDC25A (cell division cycle 25A): ExTRI2; PMID 22899714
- NTRK1 (neurotrophic receptor tyrosine kinase 1): ExTRI2; PMID 23103993
- HMGB1 (high mobility group box 1): ExTRI2; PMID 21257610
- PAX3 (paired box 3): ExTRI2; PMID 29062096
- ELAVL1 (ELAV like RNA binding protein 1): ExTRI2; PMID 22829587
- CPS1 (carbamoyl-phosphate synthase 1): ExTRI2; PMID 12056836
- DNM1 (dynamin 1): ExTRI2; PMID 18385322, 15834155
- CACNA1B (calcium voltage-gated channel subunit alpha1 B): ExTRI2; PMID 23022559, 25846820
- MTOR (mechanistic target of rapamycin kinase): ExTRI2; PMID 25590789
- KDR (kinase insert domain receptor): ExTRI2; PMID 27438154
- PDCD1 (programmed cell death 1): ExTRI2; PMID 30266108
- DRD2 (dopamine receptor D2): ExTRI2; PMID 24391960
- ADD2 (adducin 2): ExTRI2; PMID 31060804
- TPX2 (TPX2 microtubule nucleation factor): ExTRI2; PMID 31272499
- ATP2A2 (ATPase sarcoplasmic/endoplasmic reticulum Ca2+ transporting 2): ExTRI2; PMID 22240811
- RAP1GAP (RAP1 GTPase activating protein): ExTRI2; PMID 18498738
- CD44 (CD44 molecule (IN blood group)): ExTRI2; PMID 33240752
- H2AX (H2A.X variant histone): ExTRI2; PMID 19151707
- FOXO3 (forkhead box O3): ExTRI2; PMID 28157684
- MAP2K7 (mitogen-activated protein kinase kinase 7): ExTRI2; PMID 23840313
- RHOQ (ras homolog family member Q): ExTRI2; PMID 18948252
- PXN (paxillin): ExTRI2; PMID 18042622
- RASGRF2 (Ras protein specific guanine nucleotide releasing factor 2): ExTRI2; PMID 28502042, 15128856
- PDPN (podoplanin): ExTRI2; PMID 25959509
- SYN3 (synapsin III): ExTRI2; PMID 28502042, 25843720
- NES (nestin): ExTRI2; PMID 22614921, 20200223
- DIXDC1 (DIX domain containing 1): ExTRI2; PMID 26944284
- PPP1R9A (protein phosphatase 1 regulatory subunit 9A): ExTRI2; PMID 28502042
- SNTB2 (syntrophin beta 2): ExTRI2; PMID 20886068
- MARCKS (myristoylated alanine rich protein kinase C substrate): ExTRI2; PMID 24658276
- GOLGA2 (golgin A2): ExTRI2; PMID 18480410
- STMN3 (stathmin 3): ExTRI2; PMID 17121546
- CDK10 (cyclin dependent kinase 10): ExTRI2; PMID 35291876
- MYC (MYC proto-oncogene, bHLH transcription factor): ExTRI2; PMID 23941877
- PPP1R1A (protein phosphatase 1 regulatory inhibitor subunit 1A): ExTRI2; PMID 17400554, 16772299, 17868322, 11278334
- PSMB5 (proteasome 20S subunit beta 5): ExTRI2; PMID 21289309
- FIBP (FGF1 intracellular binding protein): ExTRI2; PMID 25096995
- DAB1 (DAB adaptor protein 1): ExTRI2; PMID 12077184, 18076569, 16529723
- MAP1B (microtubule associated protein 1B): ExTRI2; PMID 26944284, 15186740
- PRL (prolactin): ExTRI2; PMID 27438154
- PTPA (protein phosphatase 2 phosphatase activator): ExTRI2; PMID 30431123
- C2CD5 (C2 calcium dependent domain containing 5): ExTRI2; PMID 25096995
- RAPGEF5 (Rap guanine nucleotide exchange factor 5): ExTRI2; PMID 24939858
- KALRN (kalirin RhoGEF kinase): ExTRI2; PMID 18628310
- ODF1 (outer dense fiber of sperm tails 1): ExTRI2; PMID 17762160
- PHACTR3 (phosphatase and actin regulator 3): ExTRI2; PMID 21487013
- PPM1M (protein phosphatase, Mg2+/Mn2+ dependent 1M): ExTRI2; PMID 38224862
- STMN1 (stathmin 1): ExTRI2; PMID 16925597, 26944284
- CACNA1C (calcium voltage-gated channel subunit alpha1 C): ExTRI2; PMID 28648896
- ANK2 (ankyrin 2): ExTRI2; PMID 32016637
- DPYSL3 (dihydropyrimidinase like 3): ExTRI2; PMID 16611631
- TYR (tyrosinase): ExTRI2; PMID 31069610
- HTRA2 (HtrA serine peptidase 2): ExTRI2; PMID 21701498, 22675361
- STK24 (serine/threonine kinase 24): ExTRI2; PMID 28502042
- CDC25B (cell division cycle 25B): ExTRI2; PMID 22899714
- GRM5 (glutamate metabotropic receptor 5): ExTRI2; PMID 24769228
- KCNB1 (potassium voltage-gated channel subfamily B member 1): ExTRI2; PMID 21712386, 24647953
- KIF13B (kinesin family member 13B): ExTRI2; PMID 23077056
- NEFH (neurofilament heavy chain): ExTRI2; PMID 10509378, 8627328, 8662984
- ITPR1 (inositol 1,4,5-trisphosphate receptor type 1): ExTRI2; PMID 36001172
- MFN1 (mitofusin 1): ExTRI2; PMID 25359615
